# Phenyltoloxamine citrate (USP)
KEGG drug D08967

Properties:
  Formula: C17H21NO. C6H8O7
  Exact mass: 447.1893
  Mol weight: 447.4783

Efficacy:
  Analgesic, Antihistaminic, Sedative

Targets:
  HRH1

Pathways of the targets:
  Neuroactive ligand-receptor interaction (hsa04080)
  Inflammatory mediator regulation of TRP channels (hsa04750)

Classification:
  Target-based classification of drugs > G Protein-coupled receptors > Rhodopsin family > Histamine > HRH1

Cross-references:
  CAS: 1176-08-5
  PubChem: 96025650
  LigandBox: D08967
  NIKKAJI: J422.658E
